Molecular and Genetic Mechanisms of Spinal Stenosis Formation: Systematic Review
Molecular and Genetic Mechanisms of Spinal Stenosis Formation: Systematic Review. Vadim A. Byvaltsev, et al. Int J Mol Sci. 2022 Nov;23(21):13479. PMC9658491, F4

BMP/TGF-β signaling pathway for the formation of osteoblastogenesis.

Text mining of the figure suggests these Homo sapiens genes: TGFBR1, SMAD7, SMURF2, SMAD3, SMAD2, SMAD4, RUNX2, DLX5, SMAD1, SMAD5, SMAD6, MMP13
